Organism: Mus musculus
Source: miRTarBase
Content: experimentally tested microRNA to target interactions; genes are those of the organism named

Weak evidence from HITS-CLIP聽, PMID 24038734 (2):
- Ankle1 (ankyrin repeat and LEM domain containing 1)
- Tnfrsf10b (tumor necrosis factor receptor superfamily, member 10b)

microRNA: hsa-miR-1237-3p
